Relations of Homo sapiens MIR542 in Comparative Toxicogenomics Database, through Pathway Commons

MIR542 is affected by 17beta-estradiol [PMID 22950660]; 2,3,7,8-tetrachlorodibenzodioxine [PMID 30096437]; arsenite(3-) [PMID 22728250]; doxorubicin [PMID 26842497]; hydrogen peroxide [PMID 26339600]; ochratoxin A [PMID 30559759]; potassium bromate [PMID 30559759]; progesterone [PMID 22950660]; sodium arsenite [PMID 28972549].